Automatic matches of the figure's words to Homo sapiens gene names (unchecked): KLHL27, MVK, MVP

Caption: Isoprenoid biosynthetic MVA pathway in the plant cell.
Paper: Cloning, Expression Profiling and Functional Analysis of CnHMGS, a Gene Encoding 3-hydroxy-3-Methylglutaryl Coenzyme A Synthase from Chamaemelum nobile. Shuiyuan Cheng, et al. Molecules. 2016 Mar;21(3):316. PMC6274341, S1
Pathway figure: Isoprenoid biosynthetic MVA pathway in the plant cell
